Reaction: S-adenosyl-L-homocysteine + H(+) + tacrolimus = S-adenosyl-L-methionine + 13-O-desmethyl tacrolimus, 13-DMT or M-I
Mass and charge balanced.
Compounds:
- S-adenosyl-L-homocysteine (MNXM1102167; chebi:57856), C14H20N6O5S, charge 0, SMILES NC1=NC=NC2=C1N=CN2[C@@H]1O[C@H](CSCC[C@H]([NH3+])C(=O)[O-])[C@@H](O)[C@H]1O
- H(+) (MNXM1; mnx:PROTON), H, charge 1, SMILES [H+]
- tacrolimus (MNXM737805; metacycM:CPD-10016), C44H69NO12, charge 0, SMILES C=CC[C@@H]1/C=C(\C)C[C@H](C)C[C@H](OC)[C@H]2O[C@@](O)(C(=O)C(=O)N3CCCC[C@H]3C(=O)O[C@H](/C(C)=C/C3CC[C@@H](O)[C@H](OC)C3)[C@H](C)[C@@H](O)CC1=O)[C@H](C)C[C@@H]2OC
- S-adenosyl-L-methionine (MNXM1363767; chebi:59789), C15H23N6O5S, charge 1, SMILES C[S+](CC[C@H]([NH3+])C(=O)[O-])C[C@H]1O[C@@H](N2C=NC3=C2N=CN=C3N)[C@H](O)[C@@H]1O
- 13-O-desmethyl tacrolimus, 13-DMT or M-I (MNXM744403; biggM:13dmt), C43H67NO12, charge 0, SMILES C=CCC1C=C(C)CC(C)CC(OC)C(O)C2CC(C)C(O)(O2)C(=O)C(=O)N2CCCCC2C(=O)OC(/C(C)=C/C2CCC(O)C(OC)C2)C(C)C(O)CC1=O

The same reaction in each source database:
- BiGG: S-Adenosyl-L-methionine + 13-O-desmethyl tacrolimus, 13-DMT or M-I = H+ + S-Adenosyl-L-homocysteine + Tacrolimus

Names: Demthylation of tacrolimus to 13-O-desmethyl tacrolimus in hepatocytes

Source identifiers: BiGG 13DMThr
MetaNetX MNXR153788
